Pathway figure: Pathophysiology of muscular insulin resistance: normal (a) and impaired (b) insulin signalling pathway (from [], reprint with kind permission of Elsevier Limited)
Paper: Traditional Dietary Recommendations for the Prevention of Cardiovascular Disease: Do They Meet the Needs of Our Patients?. Johannes Scholl. Cholesterol. 2012;2012:367898. PMC3299312, Figure 2
Automatic matches of the figure's words to Homo sapiens gene names (unchecked): PIK3R5, THRB, IRS1, PIK3CD, PIK3R4, THRA, SLC2A4, PIK3R6, PIK3R3, PIK3CG, PIK3CA, PIK3CB
